Possible Homo sapiens genes, matched automatically to the figure's text: CYP11A1, HSD3B1, AKR1C2, CYP17A1, STS, AKR1C3, AKR1C1

Caption: Androgen biosynthetic pathways. Black rectangle indicates intraprostatic reactions. Classical pathway in green, alternative in blue, backdoor in red, and 5-Adiol in purple.
Paper: AKR1C3 Converts Castrate and Post-Abiraterone DHEA-S into Testosterone to Stimulate Growth of Prostate Cancer Cells via 5-Androstene-3β,17β-Diol. Andrea J. Detlefsen, et al. Cancer Res Commun. 2023 Sep;3(9):1888-1898. PMC10508215, F1
Pathway figure: AKR1C3 Converts Castrate and Post-Abiraterone DHEA-S into Testosterone to Stimulate Growth of Prostate Cancer Cells via 5-Androstene-3B,17Beta-Diol
